MNXR192986: 3-amino-5-[(4-hydroxyphenyl)methyl]-4,4-dimethylpyrrolidin-2-one synthase

Reaction: 5'-deoxyadenosine (MNXM1103313) + a C-terminal [mycofactocin precursor peptide]-glycyl-3-amino-5-[(4-hydroxyphenyl)methyl]-4,4-dimethylpyrrolidin-2-one (MNXM1134518) + L-methionine (MNXM738804) + Acceptor (MNXM8975) = a C-terminal [mycofactocin precursor peptide]-glycyl-L-valyl-decarboxylated L-tyrosine (MNXM1134517) + S-adenosyl-L-methionine (MNXM1363767) + a reduced two electron carrier (MNXM36)
Not balanced or not checked.
Compounds:
- 5'-deoxyadenosine (MNXM1103313; chebi:17319), C10H13N5O3, charge 0, SMILES C[C@H]1O[C@@H](N2C=NC3=C2N=CN=C3N)[C@H](O)[C@@H]1O
- a C-terminal [mycofactocin precursor peptide]-glycyl-3-amino-5-[(4-hydroxyphenyl)methyl]-4,4-dimethylpyrrolidin-2-one (MNXM1134518; metacycM:MftA-GV-Tyramine-Crosslink), C15H20N3O3*, charge 0, SMILES [*]NCC(=O)NC1C(=O)NC(CC2=CC=C(O)C=C2)C1(C)C
- L-methionine (MNXM738804; chebi:57844), C5H11NO2S, charge 0, SMILES CSCC[C@H]([NH3+])C(=O)[O-]
- Acceptor (MNXM8975; keggC:C00028)
- a C-terminal [mycofactocin precursor peptide]-glycyl-L-valyl-decarboxylated L-tyrosine (MNXM1134517; metacycM:MftA-GV-Decarboxylated-Y), C15H20N3O3*, charge 0, SMILES [*]NCC(=O)N[C@H](C(=O)N/C=C/C1=CC=C(O)C=C1)C(C)C
- S-adenosyl-L-methionine (MNXM1363767; chebi:59789), C15H23N6O5S, charge 1, SMILES C[S+](CC[C@H]([NH3+])C(=O)[O-])C[C@H]1O[C@@H](N2C=NC3=C2N=CN=C3N)[C@H](O)[C@@H]1O
- a reduced two electron carrier (MNXM36; metacycM:Donor-H2), H4*, charge 0, SMILES [H][*]([H])([H])[H]
EC numbers: 4.1.99.26 (3-amino-5-[(4-hydroxyphenyl)methyl]-4,4-dimethylpyrrolidin-2-one synthase)

The same reaction in each source database:
- MetaCyc RXN-21241: a C-terminal [mycofactocin precursor peptide]-glycyl-3-amino-5-[(4-hydroxyphenyl)methyl]-4,4-dimethylpyrrolidin-2-one + 5'-deoxyadenosine + L-methionine + H+ + an oxidized electron carrier <= a C-terminal [mycofactocin precursor peptide]-glycyl-L-valyl-decarboxylated L-tyrosine + S-adenosyl-L-methionine + a reduced two electron carrier
